Cytoplasmic bodies;Cytosol
Organism: Homo sapiens
Source: HPA subcellular, main location

Members (4):
EIF4E, PSMC2, TSTD1, UNK